Reaction: lactose + beta-D-galactosyl-(1->3)-N-acetyl-D-glucosamine = beta-D-Gal-(1->3)-beta-D-GlcNAc-(1->3)-beta-D-Gal-(1->4)-D-Glc + H2O
Mass and charge balanced.

The same reaction in each source database:
- KEGG: Lacto-N-tetraose + H2O <=> Lacto-N-biose + Lactose
- MetaCyc: lacto-N-tetraose + H2O => lacto-N-biose I + lactose
- Rhea: beta-D-Gal-(1->3)-beta-D-GlcNAc-(1->3)-beta-D-Gal-(1->4)-D-Glc + H2O = beta-D-galactosyl-(1->3)-N-acetyl-D-glucosamine + lactose
- ModelSEED: H2O + Lacto-N-tetraose = Lacto-N-biose + beta-D-Gal-(1->4)-D-Glc

Names: lacto-N-tetraose lacto-N-biosylhydrolase; Oligosaccharide lacto-N-biosylhydrolase; R05166; lacto-N-biosidase; oligosaccharide lacto-N-biosylhydrolase
EC numbers: 3.2.1.140 (lacto-N-biosidase)
Source identifiers: KEGG R05166, MetaCyc RXN-8731, Rhea 21568, ModelSEED rxn03502
MetaNetX MNXR149162
